One subsystem of Irani2015 - Genome-scale metabolic model of P.pastoris N-glycosylation (BioModels BIOMD0000001096), a genome-scale metabolic model of Komagataella pastoris: 16 reactions and 8 genes.

- S-Adenosyl-L-methionine_C15H22N6O5S + [Myeline basic protein] L-arginine_C7H13N5O2R2 → S-Adenosyl-L-homocysteine_C14H20N6O5S + [Myeline basic protein] N(omega)-methyl-L-arginine_C8H15N5O2R2 in the cytosol. S-Adenosyl-L-methionine:[myelin-basic-protein]-arginine Nw-methyltransferase, encoded by PAS_chr1-3_0033.
- ATP_C10H16N5O13P3 + 5-Phospho-alpha-D-ribose 1-diphosphate_C5H13O14P3 → Diphosphate_H4O7P2 + 1-(5-Phospho-D-ribosyl)-ATP_C15H25N5O20P4 in the cytosol. 1-(5-phospho-D-ribosyl)-ATP:diphosphate, encoded by PAS_chr1-4_0234.
- H2O_H2O + 1-(5-Phospho-D-ribosyl)-ATP_C15H25N5O20P4 → Diphosphate_H4O7P2 + Phosphoribosyl-AMP_C15H23N5O14P2 in the cytosol. Phosphoribosyl-ATP pyrophosphohydrolase, encoded by PAS_chr1-4_0160.
- H2O_H2O + Phosphoribosyl-AMP_C15H23N5O14P2 → 5-(5-Phospho-D-ribosylaminoformimino)-1-(5-phosphoribosyl)- imidazole-4-carboxamide_C15H25N5O15P2 in the cytosol. 1-(5-phospho-D-ribosyl)-AMP 1,6-hydrolase, encoded by PAS_chr1-4_0160.
- 5-(5-Phospho-D-ribosylaminoformimino)-1-(5-phosphoribosyl)- imidazole-4-carboxamide_C15H25N5O15P2 → N-(5'-Phospho-D-1'-ribulosylformimino)-5-amino-1-(5''-phospho-D- ribosyl)-4-imidazolecarboxamide_C15H25N5O15P2 in the cytosol. N-(5'-Phospho-D-ribosylformimino)-5-amino-1-(5''-phospho-D-ribosyl)-4-imidazolecarboxamide ketol-isomerase, encoded by PAS_chr4_0343.
- L-Glutamine_C5H10N2O3 + N-(5'-Phospho-D-1'-ribulosylformimino)-5-amino-1-(5''-phospho-D- ribosyl)-4-imidazolecarboxamide_C15H25N5O15P2 → L-Glutamate_C5H9NO4 + 1-(5'-Phosphoribosyl)-5-amino-4-imidazolecarboxamide_C9H15N4O8P + D-erythro-1-(Imidazol-4-yl)glycerol 3-phosphate_C6H11N2O6P in the cytosol. Glutamine amidotransferase, encoded by PAS_chr4_0703.
- L-Glutamate_C5H9NO4 + 5-Formiminotetrahydrofolate_C20H24N8O6 ⇌ Tetrahydrofolate_C19H23N7O6 + N-Formimino-L-glutamate_C6H10N2O4 in the cytosol. 5-Formiminotetrahydrofolate:L-glutamate N-formiminotransferase, no gene assigned.
- L-Glutamate_C5H9NO4 + 3-(Imidazol-4-yl)-2-oxopropyl phosphate_C6H9N2O5P → 2-Oxoglutarate_C5H6O5 + L-Histidinol phosphate_C6H12N3O4P in the cytosol. 5-Amino-2-oxopentanoate:2-oxoglutarate aminotransferase, encoded by PAS_chr2-1_0684.
- H2O_H2O + L-Histidinol phosphate_C6H12N3O4P → Orthophosphate_H3O4P + L-Histidinol_C6H11N3O in the cytosol. L-Histidinol-phosphate phosphohydrolase, encoded by PAS_chr1-1_0397.
- NAD+_C21H27N7O14P2 + L-Histidinol_C6H11N3O → NADH_C21H29N7O14P2 + H+_H + L-Histidinal_C6H9N3O in the cytosol. L-Histidinol:NAD+ oxidoreductase, encoded by PAS_chr1-4_0160.
- H+_H + 5-Formiminotetrahydrofolate_C20H24N8O6 ⇌ NH3_H3N + 5,10-Methenyltetrahydrofolate_C20H21N7O6 in the cytosol. 5-Formiminotetrahydrofolate ammonia-lyase (cyclizing), no gene assigned.
- H2O_H2O + NAD+_C21H27N7O14P2 + L-Histidinal_C6H9N3O → NADH_C21H29N7O14P2 + H+_H + L-Histidine_C6H9N3O2 in the cytosol. L-Histidinal:NAD+ oxidoreductase, encoded by PAS_chr1-4_0160.
- L-Histidine_C6H9N3O2 → NH3_H3N + Urocanate_C6H6N2O2 in the cytosol. histidine ammonia-lyase, no gene assigned.
- H2O_H2O + Urocanate_C6H6N2O2 → 4-Imidazolone-5-propanoate_C6H8N2O3 in the cytosol. 4,5-Dihydro-4-oxo-5-imidazolepropanoate hydro-lyase, no gene assigned.
- H2O_H2O + 4-Imidazolone-5-propanoate_C6H8N2O3 → N-Formimino-L-glutamate_C6H10N2O4 in the cytosol. 4-imidazolone-5-propanoate amidohydrolase, no gene assigned.
- D-erythro-1-(Imidazol-4-yl)glycerol 3-phosphate_C6H11N2O6P → H2O_H2O + 3-(Imidazol-4-yl)-2-oxopropyl phosphate_C6H9N2O5P in the cytosol. D-erythro-1-(Imidazol-4-yl)glycerol 3-phosphate hydro-lyase, encoded by PAS_chr3_0788.

Genes: PAS_chr1-4_0160, PAS_chr1-3_0033, PAS_chr4_0703, PAS_chr1-4_0234, PAS_chr2-1_0684, PAS_chr1-1_0397, PAS_chr3_0788, PAS_chr4_0343

Subsystem: Histidine metabolism